Type: complex
Organism: Homo sapiens

Targets:
1. [this complex] up-regulates Protein_acetylation (phenotype) (indirect). PMID 21351257

Regulator: NatB
Identifier: SIGNOR-C416
Members: NAA20, NAA25